Pathway: GMP biosynthesis via salvage pathway
Organism: Brucella abortus (strain 2308)

Class: Purine metabolism

Sub-pathway: GMP from guanine
Step 1 of 1: Xanthine-guanine phosphoribosyltransferase, gene gpt (BAB1_1066), UniProt Q2YQ27, EC 2.4.2.-, 2.4.2.22
  guanine + 5-phospho-alpha-D-ribose 1-diphosphate => GMP + diphosphate [RHEA:25424]
  xanthine + 5-phospho-alpha-D-ribose 1-diphosphate => XMP + diphosphate [RHEA:10800]
  hypoxanthine + 5-phospho-alpha-D-ribose 1-diphosphate => IMP + diphosphate [RHEA:17973]
  Cofactors: Mg(2+)
  Location: Cell inner membrane; Peripheral membrane protein
  Evidence for the pathway: by sequence model
